PMT7 (SGD:S000002715)
GO-CAM causal activity model. Organism: Saccharomyces cerevisiae S288C.

Annotated activities:
- PMT7 has no recorded biological process [GO_REF:0000015]
- PMT7 has no recorded molecular function [GO_REF:0000015]
Other statements:
- PMT7 (located in endoplasmic reticulum) [PMID 14562095]